Arxes2 (MGI:MGI:1924226)
GO-CAM causal activity model. Organism: Mus musculus.

Annotated activities:
- Arxes2 acts causally upstream of or within fat cell differentiation (results in acquisition of features of preadipocyte) [PMID 21177646]
Other statements:
- Arxes2 (located in endoplasmic reticulum (part of adipocyte)) [PMID 21177646]
- Arxes2 (located in endoplasmic reticulum (part of preadipocyte)) [PMID 21177646]